Paper: PMC9348576
Pathway figure: KEGG pathway (hsa04720; llong-term potentiation—Homo sapiens) involving EP300 and CREBBP
